Mitogen-activated protein kinase 15 (gene MAPK15, UniProt Q8TD08, HMDBP09520); also called ERK-7, ERK-8, Extracellular signal-regulated kinase 7, Extracellular signal-regulated kinase 8, MAP kinase 15, MAPK 15

Organism: Homo sapiens
Type: enzyme
EC: 2.7.11.24
General function: Involved in MAP kinase activity
Specific function: In vitro, phosphorylates MBP
Domains: Pkinase (PF00069)

Associated metabolites
Adenosine triphosphate; ADP

Gene Ontology
Function: atp binding; map kinase activity; receptor signaling protein serine/threonine kinase activity; protein serine/threonine kinase activity; protein kinase activity; binding; adenyl ribonucleotide binding; adenyl nucleotide binding; purine nucleoside binding; nucleoside binding; kinase activity; transferase activity, transferring phosphorus-containing groups; transferase activity; catalytic activity
Process: cellular metabolic process; phosphorus metabolic process; phosphate metabolic process; phosphorylation; protein amino acid phosphorylation; metabolic process

References
PMID 15489334, PMID 19369195, PMID 11875070, PMID 16484222, PMID 16624805